Cdc42ep2 (MGI:MGI:1929744)
Organism: Mus musculus
Type: Gene Ontology causal activity model

Annotated activities:
- Cdc42ep2 acts causally upstream of or within cellular response to type II interferon [PMID 19144319]
- Cdc42ep2 has opioid peptide activity; input Rhoq [PMID 10490598]
Other statements:
- Cdc42ep2 (located in phagocytic vesicle) [PMID 19144319]